Socs6: innate immunity interactions
Curated in InnateDB. Organism: Mus musculus.

Complex of 4 interactors (physical association). affinity chromatography technology, kidney cell line, PMID 12052866
INSR physically interacts with Socs6 (physical interaction). anti tag coimmunoprecipitation, hepatoma cell line, PMID 11342531
IRS2 physically interacts with Socs6 (physical interaction). affinity chromatography technology, kidney cell line, PMID 12052866
IRS4 physically interacts with Socs6 (physical interaction). affinity chromatography technology, kidney cell line, PMID 12052866
Socs6 physically interacts with Kit (physical interaction). anti tag coimmunoprecipitation, fibroblast, kidney, PMID 14707129; two hybrid, PMID 14707129; gst pull down, pro-B cell, peripheral blood, PMID 14707129
Zfp322a interacts with Socs6 (physical association; Socs6 dna). chromatin immunoprecipitation array, embryonic stem cell line, PMID 24550733